Fatty acid biosynthesis in Chlorobium chlorochromatii (strain CaD3)

Class: Lipid metabolism

Member: Acyl carrier protein, gene acpP (Cag_1661), UniProt Q3AQ12
  Location: Cytoplasm
  Function: Carrier of the growing fatty acid chain in fatty acid biosynthesis.
  Evidence for the pathway: by sequence model
Member: Beta-ketoacyl-[acyl-carrier-protein] synthase III, gene fabH (Cag_1664), UniProt Q3AQ09, EC 2.3.1.180
  malonyl-[ACP] + acetyl-CoA + H(+) = 3-oxobutanoyl-[ACP] + CO2 + CoA [RHEA:12080]
  Location: Cytoplasm
  Function: Catalyzes the condensation reaction of fatty acid synthesis by the addition to an acyl acceptor of two carbons from malonyl-ACP. Catalyzes the first condensation reaction which initiates fatty acid synthesis and may therefore play a role in governing the total rate of fatty acid production. Possesses both acetoacetyl-ACP synthase and acetyl transacylase activities. Its substrate specificity determines the biosynthesis of branched-chain and/or straight-chain of fatty acids.
  Evidence for the pathway: by sequence model
